Curated chemical-gene interactions, Comparative Toxicogenomics Database
Organism: organism not stated

The compound results in decreased activity of protein:
- GSK3B (PMID 18624906)

Compound: kenpaullone (MeSH C119620)
